EC 3.5.1.115: mycothiol S-conjugate amidase (BRENDA) (part 2 of 2)

Protein in Mycobacterium tuberculosis H37Rv: studied in [Steffek 2003]
Natural substrates and products in Mycobacterium tuberculosis H37Rv: a mycothiol S-conjugate + H2O -> an N-acetyl L-cysteine-S-conjugate + 1-O-(2-amino-2-deoxy-alpha-D-glucopyranosyl)-1D-myo-inositol (the enzyme is extremely specific for the mycothiol portion of the mycothiol S-conjugate and relatively nonspecific with respect to the R-moiety) [Steffek 2003]
Substrates and products in Mycobacterium tuberculosis H37Rv: the enzyme is highly specific for the mycothiol moiety of mycothiol S-conjugates and relatively nonspecific for the structure of the sulfur-linked conjugate [Steffek 2003]; mycothiol disulfide + H2O -> ? [Steffek 2003]; mycothiol-3-(N-maleimidopropionyl)biocytin + H2O -> ? [Steffek 2003]; mycothiol-7-(diethylamino)-3-(4'-maleimidylphenyl)-4-methylcoumarin + H2O -> ? [Steffek 2003]

Protein in Mycolicibacterium smegmatis mc(2)155 / ATCC 700084: studied in [Rawat 2004]
Natural substrates and products in Mycolicibacterium smegmatis mc(2)155 / ATCC 700084: a mycothiol S-conjugate + H2O -> an N-acetyl L-cysteine-S-conjugate + 1-O-(2-amino-2-deoxy-alpha-D-glucopyranosyl)-1D-myo-inositol [Rawat 2004]
Substrates and products in Mycolicibacterium smegmatis mc(2)155 / ATCC 700084: mycothiol-monobromobimane + H2O -> ? + 1D-myo-inosityl 2-amino-2-deoxy-glucopyranoside [Rawat 2004]; mycothiol-rifamycin S + H2O -> ? [Rawat 2004]

Protein in Corynebacterium glutamicum DSM 20300: mca (Q8NRQ7) (RES167, gene mca or NCgl0948) [Si 2014]
Natural substrates and products in Corynebacterium glutamicum DSM 20300: the wild-type enzyme is active on a mycothiol S-conjugate of monobromobimane (MSmB) in vivo [Si 2014]; mycothiol bimane + H2O -> mycothiol + bimane [Si 2014]
Substrates and products in Corynebacterium glutamicum DSM 20300: substrate specificity, overview. The enzyme also deacetylates N-acetyl-D-glucosamine [Si 2014]

Protein in Mycobacterium tuberculosis ATCC 25618: mca (P9WJN1) [Saxena 2017]

References:
[Steffek 2003] Steffek, M.; Newton, G.L.; Av-Gay, Y.; Fahey, R.C. Characterization of Mycobacterium tuberculosis mycothiol S-conjugate amidase (2003), Biochemistry, 42, 12067-12076.
[Rawat 2004] Rawat, M.; Uppal, M.; Newton, G.; Steffek, M.; Fahey, R.C.; Av-Gay, Y. Targeted mutagenesis of the Mycobacterium smegmatis mca gene, encoding a mycothiol-dependent detoxification protein (2004), J. Bacteriol., 186, 6050-6058.
[Si 2014] Si, M.; Long, M.; Chaudhry, M.T.; Xu, Y.; Zhang, P.; Zhang, L.; Shen, X. Functional characterization of Corynebacterium glutamicum mycothiol S-conjugate amidase (2014), PLoS ONE, 9, e115075.
[Saxena 2017] Saxena, A.; Mishra, S. Marine sponge derived natural products as inhibitors of mycothiol-S-conjugate amidase (2017), Bioinformation, 13, 256-260 .